TRIM24: innate immunity interactions
Curated in InnateDB. Organism: Homo sapiens.

- RNF2 interacts with TRIM24 (physical association). anti bait coimmunoprecipitation, epithelial cell, prostate gland, PMID 24457600; affinity chromatography technology, PMID 24457600